Caption: Metabolic pathway of the TIGR® Matrix.
Paper: Biological Matrices and Synthetic Meshes Used in Implant-based Breast Reconstruction – a Review of Products Available in Germany. M. Dieterich, et al. Geburtshilfe Frauenheilkd. 2013 Nov;73(11):1100-1106. PMC3862049, F2
Pathway figure: Metabolic pathway of the TIGR® Matrix
